The AvrE/DspE Porin (A/D-P) Family (TC 1.B.165)
===============================================

Transporter Classification Database family. Class 1: Channels/Pores; subclass 1.B: β-Barrel Porins.

The AvrE/DspE Porin (A/D-P) Family

AvrE/DspE-family effectors are exported from pathogenic bacteria via a Type III Secretion System (TC# 3.A.6), then once inside the target plant or animal cell, folds into a β-barrel structure that resembles bacterial porins and inserts into the plasma membrane of the cell. Expression of AvrE and DspE in Xenopus oocytes results in (i) inward and outward currents, (ii) permeability to water and (iii) osmolarity-dependent oocyte swelling and bursting (Nomura et al. 2023). Liposome reconstitution confirmed that the DspE channel alone is sufficient to allow the passage of small molecules such as fluorescein dye. Targeted screening of chemical blockers based on the predicted pore size (15-20 Å) of the DspE channel identified polyamidoamine (PAMAM) dendrimers as inhibitors of the DspE/AvrE channels. Remarkably, PAMAMs broadly inhibit AvrE/DspE virulence activities in Xenopus oocytes and during Erwinia amylovora and Pseudomonas syringae infections. Thus, Nomura et al. 2023 have unraveled the enigmatic function of a centrally important family of bacterial effectors with significant conceptual and practical implications in the study of bacterial pathogenesis.

The transport reactions catalyzed by members of the AvrE/DspE Porin (A/D-P) Family are:

water and small molecules (in) ⇌ water and small molecules (out).